beta-Cyclocostunolide
KEGG compound C09384

Properties:
* Formula: C15H20O2
* Exact mass: 232.1463
* Mol weight: 232.32

Classification:
* Phytochemical compounds > Terpenoids > Sesquiterpenoids (C15) > Eudesmanes

Cross-references:
* CAS: 2221-82-1
* PubChem: 11575
* KNApSAcK: C00003242
* NIKKAJI: J15.095I
